Measured equilibrium constants and enthalpies of enzyme-catalysed reactions
keto-oxaloacetate(aq) = enol-oxaloacetate(aq)
  Annett R.G.; Kosicki G.W.; Can. J. Biochem.; 43 1887 (1965). Method: NMR.
  - K' 0.1, T 298.15 K, pH 7.5, rating D

Thermodynamics of the reactions of oxaloacetate tautomerase (EC 5.3.2.2), NIST TECRDB.